Aryl hydrocarbon receptor activation leading to early life stage mortality, via reduced VEGF
Adverse outcome pathway 150, AOP-Wiki. Short name: AHR activation to ELS mortality, via VEGF
OECD status: WPHA/WNT Endorsed

Abstract:
Interference with endogenous developmental processes that are regulated by the aryl hydrocarbon receptor (AHR), through sustained exogenous activation, causes molecular, structural, and functional cardiac abnormalities in avian, mammalian and piscine embryos; this cardiotoxicity ultimately leads to severe edema and embryo death in birds and fish and some strains of rat (Carney et al. 2006; Huuskonen et al. 1994; Kopf and Walker 2009). There have been numerous proposed mechanisms of action for this toxicity profile, many of which include the dysregulation of vascular endothelial growth factor (VEGF) as a key event, as it is essential for normal vasculogenesis and therefore cardiogenesis (Ivnitski-Steele and Walker 2005). This AOP describes the indirect suppression of VEGF expression through the sequestration of the aryl hydrocarbon receptor nuclear translocator (ARNT) by AHR. ARNT is common dimerization partner for both AHR and hypoxia inducible factor alpha (HIF-1α), which stimulates angiogenesis through the transcriptional regulation of VEGF (Ivnitski-Steele and Walker 2005). There is considerable cross talk between these two signaling pathways (AHR and HIF-1α), leading to the hypothesis that AHR activation leads to sustained AHR/ARNT dimerization and reduced HIF-1α/ARNT dimerization, preventing the adequate transcription of essential angiogenic factors, such as VEGF. The suppression of VEGF thereby reduces cardiomyocyte and endothelial cell proliferation, altering cardiovascular morphology and reducing cardiac output, which ultimately leads to congestive heart failure and death (Lanham et al. 2014).
The biological plausibility of this AOP is strong, and there is significant evidence in the literature to support it; however, there exist some contradictory data regarding the effect of AHR on VEGF, which seem highly dependent on tissue type and life stage. There are also multiple targets of AHR activation, such as the COX-2 signaling pathway, that could potentially interact.Thus, other possible AOPs (ex. AOP 21) have also been proposed. These contradictions and alternate pathways are discussed below. The quantitative understanding of individual key even relationships (KERs) in this AOP is weak; however, there is a strong correlation between the molecular initiating event (MIE: AHR activation) and adverse outcome (AO: embryolethality), and a quantitative relationship is described for birds.

Events in order:
1. Molecular initiating event: Activation, AhR [molecular level]
2. Key event: dimerization, AHR/ARNT [molecular level]
3. Key event: reduced dimerization, ARNT/HIF1-alpha [molecular level]
4. Key event: reduced production, VEGF [cellular level]
5. Key event: Impairment, Endothelial network [cellular level]
6. Key event: Altered, Cardiovascular development/function [organ level]
7. Adverse outcome: Increase, Early Life Stage Mortality [individual level]

Causal links:
- Activation, AhR -> dimerization, AHR/ARNT (adjacent, evidence high, quantitative understanding moderate)
- dimerization, AHR/ARNT -> reduced dimerization, ARNT/HIF1-alpha (adjacent, evidence moderate, quantitative understanding low)
- reduced dimerization, ARNT/HIF1-alpha -> reduced production, VEGF (adjacent, evidence moderate, quantitative understanding moderate)
- reduced production, VEGF -> Impairment, Endothelial network (adjacent, evidence high, quantitative understanding low)
- Impairment, Endothelial network -> Altered, Cardiovascular development/function (adjacent, evidence moderate, quantitative understanding low)
- Altered, Cardiovascular development/function -> Increase, Early Life Stage Mortality (adjacent, evidence high, quantitative understanding low)
- Activation, AhR -> Increase, Early Life Stage Mortality (non-adjacent, evidence high, quantitative understanding moderate)

Prototypical stressors: Polychlorinated biphenyl; Polychlorinated dibenzodioxins; Polychlorinated dibenzofurans

Taxa (evidence): chicken (high), zebrafish (high), mouse (low), Rattus norvegicus (low)
Life stages: Embryo (high)
Sex: Male (high), Female (high)

Background:
In 1957, millions of broiler chickens died due to a mysterious chick edema disease characterized by pericardial, subcutaneous and peritoneal edema (SCHMITTLE et al. 1958). This disease was later ascribed to the ingestion of feed contaminated with halogenated aromatic hydrocarbons (HAHs), including 2,3,7,8-tetrachlorodibenzo-p-dioxin (TCDD) (Higginbotham et al. 1968; Metcalfe 1972). It has since become evident that TCDD is a prototypical agonist of the AHR: a transcription factor that modulates the expression of a vast array of genes involved in endogenous development and physiological responses to exogenous chemicals (Denison et al. 2011). A general study in the 1980’s found that mothers exposed to herbicides during pregnancy had a 2.8-fold increase in risk of having a baby with congenital cardiovascular malformations (Loffredo et al. 2001). Epidemiological studies have correlated long-term TCDD exposure with ischemic heart disease (Bertazzi et al. 1998; Flesch-Janys et al. 1995); interestingly, and consistent with this AOP, sectioned and stained heart samples from patients with this disease lack epicardial cells (Di et al. 2010). Mammalian studies have confirmed that in utero exposure to TCDD increases susceptibility to cardiovascular dysfunction in adulthood (Aragon et al. 2008; Thackaberry et al. 2005b). The developing heart is highly dependent on oxygen saturation levels; somewhat counterintuitively, a state of hypoxia (relative to adult oxygen tension) drives normal formation and maturation. Deviation from this optimal oxygen level, either above or below normal, hinders myocardial and endothelial development, altering coronary artery connections, ventricle wall thickness and chamber formation (Patterson and Zhang 2010; Wikenheiser et al. 2009). Interestingly, AHR activation (by TCDD), inhibition, and knockdown significantly inhibited the formation of contractile cardiomyocyte nodes during spontaneous differentiation of embryonic stem cells into cardiomyocytes (in vitro) (Wang et al. 2013), indicating that AHR also has an optimal window of expression for normal cardiogenesis. TCDD significantly reduces the degree of myocardial hypoxia that normally occurs during myocyte proliferation and ventricular wall thickening in the developing embryo (Ivnitski-Steele et al. 2004; Lee et al. 2001). This reduction in hypoxia is associated with reduced expression of both HIF-1and the VEGF splice variant, VEGF166 mRNA, which is one of the primary VEGF variants required to mediate coronary vascularization (Ivnitski-Steele et al. 2004). Therefore, it is biologically plausible that sustained AHR activation sequesters ARNT from HIF-1α impairing hypoxia stimulated coronary angiogenesis.

Evidence for chemical initiation (Activation, AhR):
The AHR can be activated by several structurally diverse chemicals, but binds preferentially to planar halogenated aromatic hydrocarbons and polycyclic aromatic hydrocarbons. Dioxin-like compounds (DLCs), which include polychlorinated dibenzo-p-dioxins (PCDDs), polychlorinated dibenzofurans (PCDFs) and certain polychlorinated biphenyls (PCBs), are among the most potent AHR ligands[38]. Only a subset of PCDD, PCDF and PCB congeners has been shown to bind to the AHR and cause toxic effects to those elicited by TCDD. Until recently, TCDD was considered to be the most potent DLC in birds[39]; however, recent reports indicate that 2,3,4,7,8-pentachlorodibenzofuran (PeCDF) is more potent than TCDD in some species of birds.[40][13][41][21][42][43] When screened for their ability to induce aryl hydrocarbon hydroxylase (AHH) activity, dioxins with chlorine atoms at a minimum of three out of the four lateral ring positions, and with at least one non-chlorinated ring position are the most active[44]. Of the dioxin-like PCBs, non-ortho congeners are the most toxicologically active, while mono-ortho PCBs are generally less potent[45][9]. Chlorine substitution at ortho positions increases the energetic costs of assuming the coplanar conformation required for binding to the AHR [45]. Thus, a smaller proportion of mono-ortho PCB molecules are able to bind to the AHR and elicit toxic effects, resulting in reduced potency of these congeners. Other PCB congeners, such as di-ortho substituted PCBs, are very weak AHR agonists and do not likely contribute to dioxin-like effects [9].
- Contrary to studies of birds and mammals, even the most potent mono-ortho PCBs bind to AhRs of fishes with very low affinity, if at all (Abnet et al 1999; Doering et al 2014; 2015; Eisner et al 2016; Van den Berg et al 1998).
The role of the AHR in mediating the toxic effects of planar hydrophobic contaminants has been well studied, however the endogenous role of the AHR is less clear [1]. Some endogenous and natural substances, including prostaglandin PGG2 and the tryptophan derivatives indole-3-carbinol, 6-formylindolo[3,2-b]carbazole (FICZ) and kynurenic acid can bind to and activate the AHR. [6][46][47][48][49] The AHR is thought to have important endogenous roles in reproduction, liver and heart development, cardiovascular function, immune function and cell cycle regulation [50][38][51][52][53][54][46][55][56][57] and activation of the AHR by DLCs may therefore adversely affect these processes.

Regulatory relevance (Increase, Early Life Stage Mortality):
Poor early life stage survival is an endpoint of major relevance to environmental regulators, as it is likely to lead to population decline. Early-life stage, acute and chronic test guidelines have been established by the Organisation for Economic Co-operation and Development (OECD), U.S. Environmental Protection Agency (EPA) and Environment and Climate Change Canada (ECCC), and are currently used in risk assessments to set limits for safe exposures. Aquatic test guidlines are most prevalent and include OECD210, OECD229, EPA850.1400 and ECCC EPS 1/RM/28 for fish and OECD241 for frogs.

Domain of applicability:
Life Stage Applicability, Taxonomic Applicability, Sex Applicability
Elaborate on the domains of applicability listed in the summary section above. Specifically, provide the literature supporting, or excluding, certain domains.
Life Stage Applicability: Exposure must occur early in embryo development in utero (mammals) or in ovo (birds and fish). Mammalian studies often dose between gestational days 14.5 and 17.5 as it represents a developmental window of cardiomyocyte proliferation (Kopf and Walker 2009). Cardiotoxicity has been observed in birds dosed on day zero or day 5 of incubation (Ivnitski-Steele et al. 2005; Walker et al. 1997). Zebrafish seem to have a particular sensitive window of cardio-development between 48 hours-post-fertilization (hpf) and 5 days pf, and become resistant to AHR-mediated cardiotoxicity if exposed after epicardium formation is complete (2 weeks pf) (Plavicki et al. 2013).
Taxonomic Applicability: Early embryonic exposure to AHR-agonists in mice causes cardiotoxicity that persists into adulthood, increasing susceptibility to heart disease (Thackaberry et al. 2005b) and can increased resorptions and late stage fetal death with edema in certain strains of rat (Huuskonen et al. 1994). AHR-agonists also cause cadivascular malformations in birds and fish, and the resulting reduction in cardiac output is fatal (Kopf and Walker 2009).
Therefore, this AOP is most strongly applicable to birds and fish. Although strong AHR agonists cause foetal mortality in mice and rats (Kawakami et al. 2005; Hassoun et al. 1997; Sparschu et al. 1970; Debdas Mukerjee 1998), cardiac malformation is rarely cited as a cause of death. It appears that AHR-mediated effects on cardiaovascular development in mammals more frequently lead to long-term functional deficiencies rather than foetal death.
Sex applicability: Embryonic dysfunction is equally robust in males and females, but adult abnormalities of mice exposed in utero are more prevalent in females (Carreira et al. 2015)

Essentiality of the key events:
Molecular Initiating Event Summary, Key Event Summary
Provide an overall assessment of the essentiality for the key events in the AOP. Support calls for individual key events can be included in the molecular initiating event, key event, and adverse outcome tables above.
Molecular initiating event: AHR activation (Essentiality = Strong)
- Zebrafish AHR2 morphants (transient knock-out of function) are protected against reduced blood flow, pericardial edema, erythrocyte maturation, and common cardinal vein migration (Bello et al. 2004; Carney et al. 2004; Prasch et al. 2003; Teraoka et al. 2003)
- AHR2-/- zebrafish mutants were protected against TCDD toxicity, including pericardial edema and epicardium development (Goodale et al. 2012; Plavicki et al. 2013)
- AHR activation specifically within cardiomyocytes accounts for heart failure (cardiac malformations, loss of circulation, pericardial edema) induced by TCDD as well as non-cardiac toxicity (swim bladder inflation and craniofacial defects) in zebrafish (Lanham et al. 2014).
- AHR-null mice have impaired angiogenesis in vivo: endothelial cells failed to branch and form tube-like structures (Roman et al. 2009).
- Ischemia-induced angiogenesis was markedly enhanced in AHR-null mice compared with that in wild-type animals (Ichihara et al. 2007)
Key Event 1: AHR/ARNT dimerization (Essentiality = Strong)
- ARNT1 is essential for normal vascular and hematopoietic development (Abbott and Buckalew 2000; Kozak et al. 1997; Maltepe et al. 1997)
- zfarnt2-/- mutation is larval lethal, and the mutants have enlarged heart ventricles and an increased incidence of cardiac arrhythmia (Hill et al. 2009)
- ARNT1 morpholono knock-down protected against pericardial edema and reduced blood flow in zebrafish (Prasch et al. 2006)
- ARNT overexpression rescued cells from the inhibitory effect of hypoxia on AHR-mediated luciferase reporter activity; therefore, the mechanism of interference of the signaling cross-talk between AHR and hypoxia pathways is at least partially dependent on ARNT availability (Vorrink et al. 2014).
Key Event 2: Reduced HIF1α/ARNT dimerization (Essentiality = Moderate)
- Both ARNT–/– and HIF1α–/– mice display embryonic lethality with blocks in developmental angiogenesis and cardiovascular malformations (Iyer et al. 1998; Kozak et al. 1997; Maltepe et al. 1997; Ryan et al. 1998) demonstrating that signaling through the HIF-1 pathway is required for normal development of the cardiovascular system.
- The myocardium exhibits a reduced oxygen status during the later stages of coronary vascular development in chick and mouse embryos (Ivnitski-Steele et al. 2004; Lee et al. 2001)
- Rearing fish embryos in a hypoxic environment can modify cardiac activity, organ perfusion, and blood vessel formation (Pelster 2002)
- TCDD toxicity in fish resembles defects in hypoxia sensing (Prasch et al. 2004)
- Deviation in oxygen levels, below or above normal, during early chick embryogenesis results in abnormal coronary vasculature (Wikenheiser et al. 2009)
- Hypoxia stimulates vasculogenesis and regulates VEGF transcription in vivo and in vitro (Goldberg and Schneider 1994; Levy et al. 1995; Liu et al. 1995) (Goldberg 1994; LEVY 1995A; Liu 1995)
- Hypoxia stimulus can rescue TCDD inhibition of coronary vascular development in chick embryos (Ivnitski-Steele and Walker 2003)
Key Event 3: Reduced VEGF production (Essentiality = Moderate)
- Loss of a single VEGF-A allele in mice results in defective vascularization and early embryonic lethality (Carmeliet et al. 1996; Ferrara et al. 1996).
- Mice lacking VEGF isoforms 164 and 188 exhibit impaired myocardial angiogenesis and reduced contractility leading to ischemic cardiomyopathy (Carmeliet et al. 1999)
- During vasculogenesis, angioblasts are stimulated to proliferate and differentiate into endothelial cells by VEGF-A (Ivnitski-Steele and Walker 2005)
- Migration and assembly of epicardial angioblasts into coronary vessels is regulated by VEGF (Folkman 1992)
- Cardiomyocyte-specific knockout of VEGF in mice results in phenotype similar to TCDD toxicity (thinner ventricular walls, ventricle cavity dilation, and contractile dysfunction) (Giordano et al. 2001; Ivnitski-Steele and Walker 2003)
- Exogenous VEGF rescues the inhibitory effect of TCDD on vasculogenesis (Ivnitski-Steele and Walker 2003)
Key Event 4: Endothelial network impairment (Essentiality = Moderate)
- The epicardium is the source of angioblasts, which penetrate into the myocardium, providing the endothelial and mural cell progenitor populations that eventually form the entire coronary vasculature (Viragh et al. 1993; Vrancken Peeters et al. 1999)
- Sectioned and stained heart samples from patients with ischemic heart disease lack epicardial cells (Di et al. 2010)
- Juvenile mice with induced cardiovascular disease show altered heart morphology and function, including epithelial dysfunction (Kopf et al. 2008)
- In zebrafish, cardiotoxicity coincides with epicardium formation. Cardiotoxicity begins at 48 hours post fertilization (hpf; start of pre-epicardium formation) and starts to decline at 5 days post fertilization, which is about the time the initial epicardial cell layer is complete. Cardiotoxicity disappears at 2 weeks, after epicardium formation is complete. TCDD prevented the formation of the epicardial cell layer when exposed 4hpf, and blocked epicardial expansion from the ventricle to the atrium following exposure at 96hpf. These effects ultimately result in valve malformation, reduced heart size, impaired development of the bulbus arteriosus, decreased cardiac output, reduced end diastolic volume, decreased peripheral blood flow, edema and death (Plavicki et al. 2013).
- TCDD reduces human primary umbilical vein endothelial cells basal proliferation by 50% (Ivnitski-Steele and Walker 2005)
- The phenotype observed in chick embryos following TCDD exposure on day zero of incubation resembles that observed in vertebrate models in which the epicardium fails to form (Ivnitski-Steele and Walker 2005)
Key Event 5: Altered cardiovascular development/ function (Essentiality = Strong)
- The most common cause of infant death due to birth defects is congenital cardiovascular malformation (Kopf and Walker 2009)
- A significant reduction in embryo survival was observed in 2,3,7,8-tetrachlorodibenzo-p-dioxin (TCDD) exposed chick embryos, and was associated with heart failure resulting from altered heart morphology:
- Increased heart width and weight, increased muscle mass, enlarged left ventricle, thinner left ventricle wall, and increased ventricular trabeculation and ventricular septal defects (Walker et al. 1997).
- Changes in heart morphology consistent with dilated cardiomyopathy (decreased cardiac output and ventricular cavity expansion) were observed in chick embryos exposed to TCDD followed by progression to congestive heart failure edema (Walker and Catron 2000).
- Changes in heart morphology and decreases in cardiac output and peripheral blood flow precede heart failure in Zebrafish (Antkiewicz et al. 2005; Belair et al. 2001; Henry et al. 1997; Plavicki et al. 2013)
Cardiotoxic effects of strong AHR-agonists
Zebrafish Embryo | Chicken Embryo | Mouse
Reduced extension of common cardinal vein Reduced blood flow Reduced heart rate Disrupted erythropoiesis Decreased heart volume Pericardial edema Overt heart malformations | Enlarged left ventricle Increased heart rate Increased myosin content Reduced β-adrenergic responsiveness Increased ANF mRNA Arrhythmia Increased apoptosis Reduced myocyte proliferation Pericardial edema Overt heart malformations | Embryo/Fetus Reduced heart-to-body weight Reduced myocyte proliferation Vascular remodeling 21 Days old Increased heart-to-body weight Increased left ventricle weight Reduced heart rate Cardiac hypertrophy Increased ANF mRNA Increased risk of heart disease
ANF= cardiac atrial natriuretic factor; an indicator of cardiac stress. Source: (Kopf and Walker 2009)

Weight of evidence:
Key Event Relationship | Weight of Evidence Is there a mechanistic relationship between KEup and KEdown consistent with established biological knowledge? | Support for Biological Plausibility Strong: Extensive understanding of the KER based on previous documentation and broad acceptance. Moderate: KER is plausible based on analogy to accepted biological relationships, but scientific understanding is incomplete. Weak: Empirical support for association between KEs, but the structural or functional relationship between them is not understood.
KER972: Activation, AhR leads to dimerization, AHR/ARNT | Strong | The mechanism of AHR-mediated transcriptional regulation is well understood (Fujii-Kuriyama and Kawajiri 2010). ARNT is a necessary dimerization partner for the transcriptional activation of AHR regulated genes (Hoffman et al. 1991; Poland et al. 1976).
KER973: dimerization, AHR/ARNT leads to reduced dimerization, ARNT/HIF1-alpha | Moderate | ARNT is common dimerization partner for both AHR and HIF-1α. Gel-shift and coimmunoprecipitation experiments have shown that the AHR and HIF1α compete for ARNT in vitro, with approximately equal dimerization efficiencies (Schmidt and Bradfield 1996). A number of studies have shown a reduced response to hypoxia following AHR activation (Chan et al. 1999, Seifert et al. 2008, Ivnitski-Steele et al. 2004), however this effect is highly tissue specific; in cells where ARNT is abundant, it does not deplete due to hypoxia or AHR activation (Chan et al. 1999; Pollenz et al. 1999)
KER974: reduced dimerization, ARNT/HIF1-alpha leads to reduced production, VEGF | Strong | The transcriptional control of VEGF by HIF-1 is well understood; The HIF-1 complex binds to the VEGF gene promoter, recruiting additional transcriptional factors and initiating VEGF transcription (Ahluwalia and Tarnawski 2012; Fong 2009)
KER975: reduced production, VEGF leads to Impairment, Endothelial network | Strong | The importance of VEGF for endothelial network formation and integrity is clear (Ivnitski-Steele and Walker 2005); loss of a single VEGF-A allele results in defective vascularization and early embryonic lethality (Carmeliet et al. 1996; Ferrara et al. 1996).
KER976: Impairment, Endothelial network leads to Altered, Cardiovascular development/function | Moderate | The importance of endothelial cell migration, proliferation and integrity in neovascularization and organogenesis is well documented. Development of vasculature into highly branched conduits needs to occur in numerous sites and in precise patterns to supply oxygen and nutrients to the rapidly expanding tissue of the embryo; aberrant regulation and coordination of angiogenic signals during development result in impaired organ development (Chung and Ferrara 2011; Ivnitski-Steele and Walker 2005). The extent to which the observed cardiovascular abnormalities are caused by deregulation of the underlying endothelial network remains unclear.
KER1567: Altered, Cardiovascular development/function leads to Increase, Early Life Stage Mortality | Strong | The connection between altered cardiovascular developement during embryogenesis, diminished cardiac output and embryonic death have been well studied (Thakur et al. 2013; Kopf and Walker 2009).
KER984: Activation, AhR leads to Increase, Early Life Stage Mortality | Strong | Differences in species sensitivity to dioxin-like compounds have been associated with differences in the AHR amino acid sequence in mammals, fish and birds; the identity of these amino acids in the AHR ligand binding domain affects DLC binding affinity, AHR transactivation and therefore toxicity (Farmahin et al. 2012; Head et al. 2008; Karchner et al. 2006; Mimura and Fujii-Kuriyama 2003; Wirgin et al. 2011). The predictive ability of an LRG assay measuring induction of AHR1-mediated gene expression was demonstrated by linear regression analysis comparing log-transformed LD50 values obtained from the literature to log-transformed PC20 values from the LRG assay (Farmahin et al. 2013; Manning et al. 2012)

Quantitative considerations:
Summary Table
Provide an overall discussion of the quantitative information available for this AOP. Support calls for the individual relationships can be included in the Key Event Relationship table above.
The quantitative understanding of individual KERs in this AOP is weak; however, there is a strong correlation between the molecular initiating event (MIE: AHR activation) and adverse outcome (AO: embryolethality) in birds. This relationship is described in detail in KER984 ( Activation, AhR leads to Increase, Early Life Stage Mortality), found in the KER summary table. In brief, the AHR1 ligand binding domain (LBD) sequence alone could be used to predict DLC-induced embryolethality in a given bird species. The identity amino acids at two key positions within the LBD dictate the binding affinity of xenobiotics and therefore the strength of induction. AHR-mediated reporter gene induction can be measured using a luciferase reporter gene assay, the strength of which is correlated to the embryo-lethal dose of AHR aginists as shown below.
Figure 1. Linear regression analysis comparing LD50 values with PC20 (logLD50 = 0.79logPC20 + 0.51) values derived from luciferase reporter gene (LRG) assay concentration-response curves. Open symbols represent LRG data from wild-type chicken, ring-necked pheasant or Japanese quail AHR1 expression vectors. Closed symbols represent LRG data from mutant AHR1 (Source: Manning, G. E. et al. (2012). Toxicol. Appl. Pharmacol. 263(3), 390-399.)
Uncertainties and Inconsistencies
Although crosstalk between AHR and HIF1α clearly exists, the nature of the relationship is still not clearly defined. It has been suggested that HIF1α and AHR do not competitively regulate each other for hetero-dimerization with ARNT, as ARNT is constitutively and abundantly expressed in cells and does not deplete due to hypoxia or AHR activation (Chan et al. 1999; Pollenz et al. 1999). In indirect support of this, a mutant zebrafish model (caAHR-dbd ) expressing an AHR that has lost DNA binding ability, but retains other functional aspects (such as dimerization and translocation) showed no signs of cardiotoxicity; this is in contrast to its counterpart (caAHR) in which sever cardiotoxicity was observed, having the same constitutive AHR expression level (Lanham et al. 2014). These results suggest that direct downstream transcription of AHR-regulated genes, not ARNT sequestration, is essential for cardiotoxicity. However, there is also considerable evidence demonstrating the inhibition of either AHR or HIF1α by activation of the other pathway. For example, TCDD inhibited the CoCl2 induction of a hypoxia response element (HRE) driven promoter and CoCl2 inhibited the TCDD induction of a dioxin response element (DRE) driven promoter, in Hep3B cells (Chan et al. 1999). TCDD also reduced HIF1α nuclear-localized staining in most areas of the heart in chick embryos (Wikenheiser et al. 2012), reduced the stabilization of HIF1α and HRE-mediated promoter activity in Hepa 1 cells and reduced hypoxia-mediated reporter gene activity in B-1 cells (Nie et al. 2001), whereas hypoxia inhibited AHR-mediated CYP1A1 induction in B-1 and Hepa 1 cells, but not H4IIE-luc (Nie et al. 2001). Some studies have shown that the effect of hypoxia on AHR mediated pathways is stronger than the reverse (Gassmann et al. 1997; Gradin et al. 1996; Nie et al. 2001; Prasch et al. 2004), which has been attributed to the stronger binding affinity of HIF1α to ARNT relative to AHR (Gradin et al. 1996). Contrary to this pattern, the combined exposure of juvenile orange spotted grouper to benzo[a]pyrine (BaP; an AHR agonist) and hypoxia, enhanced hypoxia-induced gene expression but did not alter BaP-induced gene expression (Yu et al. 2008). All in all, it appears the effect of cross-talk between AHR and HIF1α is highly dependent on tissue type and life stage, leading to seemingly contradictory results and making it difficult to elucidate a mechanism of action with high confidence.
There is significant evidence suggesting that sustained AHR activation during embryo development results in reduced cardiac VEGF expression (See KER pages for details); however, the opposite relationship has also been observed. In human microvascular endothelial cells, hexachlorobenzene (weak AHR agonist) exposure enhanced VEGF protein expression and secretion. TCDD induced VEGF-A transcription and production in retinal tissue of adult mice and in human retinal pigment epithelial cells (Takeuchi et al. 2009) and induced VEGF secretion from human bronchial epithelial cells (adult) (Tsai et al. 2015). It has been reported that the AHR/ARNT heterodimer binds to estrogen response elements, with mediation of the estrogen receptor (ER), and activates transcription of VEGF-A (Ohtake et al. 2003). The potential involvement of AHR in opposing regulatory cascades (directly inducing VEGF through ER and indirectly suppressing it by ARNT sequestration) helps explain the conflicting results found in the literature. Further complicating the picture is the potential for HIF-1-independent regulation of VEGF, as illustrated in an ARNT-deficient mutant cell line (Hepa1 C4) in which VEGF expression was only partially abrogated (Gassmann et al. 1997).
Alternate Pathways
Altered metabolism of the membrane lipid arachidonic acid (AA) by CYP1A enzymes is another potential mechanism of embryotoxicity. Induction of CYP1A is associated with increased production of AA epoxides that can lead to cytotoxicity and increased susceptibility to injury from oxidative stress due to increased production of oxygen radicals (Toraason et al. 1995). It has been suggested that cyclooxygenase 2 (COX-2) is essential in this toxic response as TCDD-induced morphological defects and edema in the heart were accompanied by COX-2 induction and were prevented with COX-2 inhibitors in fish (Dong et al. 2010; Teraoka et al. 2008). In chick embryos, TCDD-induced mortality, left ventricle enlargement and cardiac stress were prevented by selective COX-2 inhibition (Fujisawa et al. 2014). A non-genomic pathway (ie. ARNT-independent) was suggested as a mechanism for the AHR-mediated induction of COX-2 in which ligand-binding causes a rapid increase in intracellular Ca2+ concentration, activating cytosolic phospholipase A2, inducing COX-2 expression and resulting in an inflammatory response (Matsumura 2009). Interestingly, VEGF-A mRNA was up-regulated 2.7-fold by TCDD and was unaffected by COX-2 inhibition (Fujisawa et al. 2014) Studies investigating the role of CYP1A induction in mediating vascular toxicity have been contradictory, with some studies demonstrating that CYP1A mediates vascular toxicity (Cantrell et al. 1996; Dong et al. 2002; Teraoka et al. 2003), others demonstrating that it does not have an effect (Carney et al. 2004; Hornung et al. 1999), and some showing it to play a protective role (Billiard et al. 2006; Brown et al. 2015). Overall, cardiotoxicity is unlikely a downstream effect of CYP1A induction, but its generation of ROS and therefore oxidative stress likely contributes to the toxicity. Finally, since AHR has a role in heart development that is independent of exogenous ligand-mediated activation, it has been suggested that exogenous AHR ligands sequester it away from its endogenous function (Carreira et al. 2015). Cardiotoxicity may be mediated by Homeobox protein NKX2-5, an essential cardiogenesis transcription factor, as its expression was decreased in AHR-null mice.

Potential applications:
This AOP was developed with the intended purpose of chemical screening as well as ecological risk assessment. There has recently been significant advances in the understanding of differences in avian sensitivity to AHR agonists, and a similar effort is underway for fish. Sequencing the AHR ligand binding domain of any bird species (and potentially fish species) allows for its classification as low, medium or high sensitivity, which aids in the chemical risk assessment of DLCs and other AHR agonists. There is also potential use for this AOP in risk management, as minimum allowable environmental levels can be customized to the sensitivity of the native species in the area under consideration.

References:
1. Abbott, B. D., and Buckalew, A. R. (2000). Placental defects in ARNT-knockout conceptus correlate with localized decreases in VEGF-R2, Ang-1, and Tie-2. Dev. Dyn. 219(4), 526-538.
2. Antkiewicz, D. S., Burns, C. G., Carney, S. A., Peterson, R. E., and Heideman, W. (2005). Heart malformation is an early response to TCDD in embryonic zebrafish. Toxicol. Sci. 84(2), 368-377.
3. Aragon, A. C., Kopf, P. G., Campen, M. J., Huwe, J. K., and Walker, M. K. (2008). In utero and lactational 2,3,7,8-tetrachlorodibenzo-p-dioxin exposure: effects on fetal and adult cardiac gene expression and adult cardiac and renal morphology. Toxicol. Sci. 101(2), 321-330.
4. Bello, S. M., Heideman, W., and Peterson, R. E. (2004). 2,3,7,8-Tetrachlorodibenzo-p-dioxin inhibits regression of the common cardinal vein in developing zebrafish. Toxicol. Sci. 78(2), 258-266.
5. Bertazzi, P. A., Bernucci, I., Brambilla, G., Consonni, D., and Pesatori, A. C. (1998). The Seveso studies on early and long-term effects of dioxin exposure: a review. Environ. Health Perspect. 106 Suppl 2, 625-633.
6. Billiard, S. M., Timme-Laragy, A. R., Wassenberg, D. M., Cockman, C., and Di Giulio, R. T. (2006). The role of the aryl hydrocarbon receptor pathway in mediating synergistic developmental toxicity of polycyclic aromatic hydrocarbons to zebrafish. Toxicol. Sci. 92(2), 526-536.
7. Brown, D. R., Clark, B. W., Garner, L. V., and Di Giulio, R. T. (2015). Zebrafish cardiotoxicity: the effects of CYP1A inhibition and AHR2 knockdown following exposure to weak aryl hydrocarbon receptor agonists. Environ Sci. Pollut. Res. Int. 22(11), 8329-8338.
8. Cantrell, S. M., Lutz, L. H., Tillitt, D. E., and Hannink, M. (1996). Embryotoxicity of 2,3,7,8-tetrachlorodibenzo-p-dioxin (TCDD): the embryonic vasculature is a physiological target for TCDD-induced DNA damage and apoptotic cell death in Medaka (Orizias latipes). Toxicol. Appl. Pharmacol. 141(1), 23-34.
9. Carmeliet, P., Ferreira, V., Breier, G., Pollefeyt, S., Kieckens, L., Gertsenstein, M., Fahrig, M., Vandenhoeck, A., Harpal, K., Eberhardt, C., Declercq, C., Pawling, J., Moons, L., Collen, D., Risau, W., and Nagy, A. (1996). Abnormal blood vessel development and lethality in embryos lacking a single VEGF allele. Nature 380(6573), 435-439.
10. Carmeliet, P., Ng, Y. S., Nuyens, D., Theilmeier, G., Brusselmans, K., Cornelissen, I., Ehler, E., Kakkar, V. V., Stalmans, I., Mattot, V., Perriard, J. C., Dewerchin, M., Flameng, W., Nagy, A., Lupu, F., Moons, L., Collen, D., D'Amore, P. A., and Shima, D. T. (1999). Impaired myocardial angiogenesis and ischemic cardiomyopathy in mice lacking the vascular endothelial growth factor isoforms VEGF164 and VEGF188. Nat. Med. 5(5), 495-502.
11. Carney, S. A., Peterson, R. E., and Heideman, W. (2004). 2,3,7,8-Tetrachlorodibenzo-p-dioxin activation of the aryl hydrocarbon receptor/aryl hydrocarbon receptor nuclear translocator pathway causes developmental toxicity through a CYP1A-independent mechanism in zebrafish. Mol. Pharmacol. 66(3), 512-521.
12. Carney, S. A., Prasch, A. L., Heideman, W., and Peterson, R. E. (2006). Understanding dioxin developmental toxicity using the zebrafish model. Birth Defects Res. A Clin Mol. Teratol. 76(1), 7-18.
13. Carreira, V. S., Fan, Y., Wang, Q., Zhang, X., Kurita, H., Ko, C. I., Naticchioni, M., Jiang, M., Koch, S., Medvedovic, M., Xia, Y., Rubinstein, J., and Puga, A. (2015). Ah Receptor Signaling Controls the Expression of Cardiac Development and Homeostasis Genes. Toxicol. Sci. 147(2), 425-435.
14. Carro, T., Dean, K., and Ottinger, M. A. (2013). Effects of an environmentally relevant polychlorinated biphenyl (PCB) mixture on embryonic survival and cardiac development in the domestic chicken. Environ. Toxicol. Chem. 23(6), 1325-1331.
15. Chan, W. K., Yao, G., Gu, Y. Z., and Bradfield, C. A. (1999). Cross-talk between the aryl hydrocarbon receptor and hypoxia inducible factor signaling pathways. Demonstration of competition and compensation. J Biol. Chem. 274(17), 12115-12123.
16. Di, M. F., Castaldo, C., Nurzynska, D., Romano, V., Miraglia, R., and Montagnani, S. (2010). Epicardial cells are missing from the surface of hearts with ischemic cardiomyopathy: a useful clue about the self-renewal potential of the adult human heart? Int. J Cardiol. 145(2), e44-e46.
17. Dong, W., Matsumura, F., and Kullman, S. W. (2010). TCDD induced pericardial edema and relative COX-2 expression in medaka (Oryzias Latipes) embryos. Toxicol. Sci. 118(1), 213-223.
18. Dong, W., Teraoka, H., Yamazaki, K., Tsukiyama, S., Imani, S., Imagawa, T., Stegeman, J. J., Peterson, R. E., and Hiraga, T. (2002). 2,3,7,8-tetrachlorodibenzo-p-dioxin toxicity in the zebrafish embryo: local circulation failure in the dorsal midbrain is associated with increased apoptosis. Toxicol. Sci. 69(1), 191-201.
19. Ferrara, N., Carver-Moore, K., Chen, H., Dowd, M., Lu, L., O'Shea, K. S., Powell-Braxton, L., Hillan, K. J., and Moore, M. W. (1996). Heterozygous embryonic lethality induced by targeted inactivation of the VEGF gene. Nature 380(6573), 439-442.
20. Flesch-Janys, D., Berger, J., Gurn, P., Manz, A., Nagel, S., Waltsgott, H., and Dwyer, J. H. (1995). Exposure to polychlorinated dioxins and furans (PCDD/F) and mortality in a cohort of workers from a herbicide-producing plant in Hamburg, Federal Republic of Germany. Am. J Epidemiol. 142(11), 1165-1175.
21. Fujisawa, N., Nakayama, S. M., Ikenaka, Y., and Ishizuka, M. (2014). TCDD-induced chick cardiotoxicity is abolished by a selective cyclooxygenase2 (COX2) inhibitor NS398. Arch. Toxicol. 88(9), 1739-1748.
22. Gassmann, M., Kvietikova, I., Rolfs, A., and Wenger, R. H. (1997). Oxygen- and dioxin-regulated gene expression in mouse hepatoma cells. Kidney Int. 51(2), 567-574.
23. Giordano, F. J., Gerber, H. P., Williams, S. P., VanBruggen, N., Bunting, S., Ruiz-Lozano, P., Gu, Y., Nath, A. K., Huang, Y., Hickey, R., Dalton, N., Peterson, K. L., Ross, J., Jr., Chien, K. R., and Ferrara, N. (2001). A cardiac myocyte vascular endothelial growth factor paracrine pathway is required to maintain cardiac function. Proc. Natl. Acad. Sci. U. S. A 98(10), 5780-5785.
24. Goldberg, M. A., and Schneider, T. J. (1994). Similarities between the oxygen-sensing mechanisms regulating the expression of vascular endothelial growth factor and erythropoietin. J. Biol. Chem. 269(6), 4355-4359.
25. Goodale, B. C., La Du, J. K., Bisson, W. H., Janszen, D. B., Waters, K. M., and Tanguay, R. L. (2012). AHR2 mutant reveals functional diversity of aryl hydrocarbon receptors in zebrafish. PLoS. One. 7(1), e29346.
26. Gradin, K., McGuire, J., Wenger, R. H., Kvietikova, I., fhitelaw, M. L., Toftgard, R., Tora, L., Gassmann, M., and Poellinger, L. (1996). Functional interference between hypoxia and dioxin signal transduction pathways: competition for recruitment of the Arnt transcription factor. Mol. Cell Biol. 16(10), 5221-5231.
27. Higginbotham, G. R., Huang, A., Firestone, D., Verrett, J., Ress, J., and Campbell, A. D. (1968). Chemical and toxicological evaluations of isolated and synthetic chloro derivatives of dibenzo-p-dioxin. Nature 220(5168), 702-703.
28. Hill, A. J., Heiden, T. C., Heideman, W., and Peterson, R. E. (2009). Potential roles of Arnt2 in zebrafish larval development. Zebrafish. 6(1), 79-91.
29. Hornung, M. W., Spitsbergen, J. M., and Peterson, R. E. (1999). 2,3,7,8-Tetrachlorodibenzo-p-dioxin alters cardiovascular and craniofacial development and function in sac fry of rainbow trout (Oncorhynchus mykiss). Toxicol. Sci. 47(1), 40-51.
30. Huuskonen, H., Unkila, M., Pohjanvirta, R., and Tuomisto, J. (1994). Developmental toxicity of 2,3,7,8-tetrachlorodibenzo-p-dioxin (TCDD) in the most TCDD-resistant and -susceptible rat strains. Toxicol. Appl. Pharmacol. 124(2), 174-180.
31. Ichihara, S., Yamada, Y., Ichihara, G., Nakajima, T., Li, P., Kondo, T., Gonzalez, F. J., and Murohara, T. (2007). A role for the aryl hydrocarbon receptor in regulation of ischemia-induced angiogenesis. Arterioscler. Thromb. Vasc. Biol. 27(6), 1297-1304.
32. Ivnitski, I., Elmaoued, R., and Walker, M. K. (2001). 2,3,7,8-tetrachlorodibenzo-p-dioxin (TCDD) inhibition of coronary development is preceded by a decrease in myocyte proliferation and an increase in cardiac apoptosis. Teratology 64(4), 201-212.
33. Ivnitski-Steele, I., and Walker, M. K. (2005). Inhibition of neovascularization by environmental agents. Cardiovasc. Toxicol. 5(2), 215-226.
34. Ivnitski-Steele, I. D., Friggens, M., Chavez, M., and Walker, M. K. (2005). 2,3,7,8-tetrachlorodibenzo-p-dioxin (TCDD) inhibition of coronary vasculogenesis is mediated, in part, by reduced responsiveness to endogenous angiogenic stimuli, including vascular endothelial growth factor A (VEGF-A). Birth Defects Res. A Clin Mol. Teratol. 73(6), 440-446.
35. Ivnitski-Steele, I. D., Sanchez, A., and Walker, M. K. (2004). 2,3,7,8-tetrachlorodibenzo-p-dioxin reduces myocardial hypoxia and vascular endothelial growth factor expression during chick embryo development. Birth Defects Res. A Clin. Mol. Teratol. 70(2), 51-58.
36. Ivnitski-Steele, I. D., and Walker, M. K. (2003). Vascular endothelial growth factor rescues 2,3,7,8-tetrachlorodibenzo-p-dioxin inhibition of coronary vasculogenesis. Birth Defects Res. A Clin Mol. Teratol. 67(7), 496-503.
37. Iyer, N. V., Kotch, L. E., Agani, F., Leung, S. W., Laughner, E., Wenger, R. H., Gassmann, M., Gearhart, J. D., Lawler, A. M., Yu, A. Y., and Semenza, G. L. (1998). Cellular and developmental control of O2 homeostasis by hypoxia-inducible factor 1 alpha. Genes Dev. 12(2), 149-162.
38. Kopf, P. G., and Walker, M. K. (2009). Overview of developmental heart defects by dioxins, PCBs, and pesticides. J. Environ. Sci. Health C. Environ. Carcinog. Ecotoxicol. Rev. 27(4), 276-285.
39. Kozak, K. R., Abbott, B., and Hankinson, O. (1997). ARNT-deficient mice and placental differentiation. Dev. Biol. 191(2), 297-305.
40. Lanham, K. A., Plavicki, J., Peterson, R. E., and Heideman, W. (2014). Cardiac myocyte-specific AHR activation phenocopies TCDD-induced toxicity in zebrafish. Toxicol. Sci. 141(1), 141-154.
41. Lee, Y. M., Jeong, C. H., Koo, S. Y., Son, M. J., Song, H. S., Bae, S. K., Raleigh, J. A., Chung, H. Y., Yoo, M. A., and Kim, K. W. (2001). Determination of hypoxic region by hypoxia marker in developing mouse embryos in vivo: a possible signal for vessel development. Dev. Dyn. 220(2), 175-186.
42. Levy, A. P., Levy, N. S., Wegner, S., and Goldberg, M. A. (1995). Transcriptional regulation of the rat vascular endothelial growth factor gene by hypoxia. J Biol. Chem 270(22), 13333-13340.
43. Liu, Y., Cox, S. R., Morita, T., and Kourembanas, S. (1995). Hypoxia regulates vascular endothelial growth factor gene expression in endothelial cells. Identification of a 5' enhancer. Circ. Res. 77(3), 638-643.
44. Loffredo, C. A., Silbergeld, E. K., Ferencz, C., and Zhang, J. (2001). Association of transposition of the great arteries in infants with maternal exposures to herbicides and rodenticides. Am. J Epidemiol. 153(6), 529-536.
45. Maltepe, E., Schmidt, J. V., Baunoch, D., Bradfield, C. A., and Simon, M. C. (1997). Abnormal angiogenesis and responses to glucose and oxygen deprivation in mice lacking the protein ARNT. Nature 386(6623), 403-407.
46. Manning, G. E., Farmahin, R., Crump, D., Jones, S. P., Klein, J., Konstantinov, A., Potter, D., and Kennedy, S. W. (2012). A luciferase reporter gene assay and aryl hydrocarbon receptor 1 genotype predict the embryolethality of polychlorinated biphenyls in avian species. Toxicol. Appl. Pharmacol. 263(3), 390-399.
47. Matsumura, F. (2009). The significance of the nongenomic pathway in mediating inflammatory signaling of the dioxin-activated Ah receptor to cause toxic effects. Biochem. Pharmacol. 77(4), 608-626.
48. Metcalfe, L. D. (1972). Proposed source of chick edema factor. J Assoc. Off Anal. Chem. 55(3), 542-546.
49. Nie, M., Blankenship, A. L., and Giesy, J. P. (2001). Interactions between aryl hydrocarbon receptor (AhR) and hypoxia signaling pathways. Environ. Toxicol. Pharmacol. 10(1-2), 17-27.
50. Ohtake, F., Takeyama, K., Matsumoto, T., Kitagawa, H., Yamamoto, Y., Nohara, K., Tohyama, C., Krust, A., Mimura, J., Chambon, P., Yanagisawa, J., Fujii-Kuriyama, Y., and Kato, S. (2003). Modulation of oestrogen receptor signalling by association with the activated dioxin receptor. Nature 423(6939), 545-550.
51. Patterson, A. J., and Zhang, L. (2010). Hypoxia and fetal heart development. Curr. Mol. Med. 10(7), 653-666. 52. Pelster, B. (2002). Developmental plasticity in the cardiovascular system of fish, with special reference to the zebrafish. Comp Biochem. Physiol A Mol. Integr. Physiol 133(3), 547-553.
53. Plavicki, J., Hofsteen, P., Peterson, R. E., and Heideman, W. (2013). Dioxin inhibits zebrafish epicardium and proepicardium development. Toxicol. Sci. 131(2), 558-567.
54. Pollenz, R. S., Davarinos, N. A., and Shearer, T. P. (1999). Analysis of aryl hydrocarbon receptor-mediated signaling during physiological hypoxia reveals lack of competition for the aryl hydrocarbon nuclear translocator transcription factor. Mol. Pharmacol. 56(6), 1127-1137.
55. Prasch, A. L., Andreasen, E. A., Peterson, R. E., and Heideman, W. (2004). Interactions between 2,3,7,8-tetrachlorodibenzo-p-dioxin (TCDD) and hypoxia signaling pathways in Zebrafish: Hypoxia decreases responses to TCDD in Zebrafish embryos. Toxicol. Sci. 78(1), 68-77.
56. Prasch, A. L., Tanguay, R. L., Mehta, V., Heideman, W., and Peterson, R. E. (2006). Identification of zebrafish ARNT1 homologs: 2,3,7,8-tetrachlorodibenzo-p-dioxin toxicity in the developing zebrafish requires ARNT1. Mol. Pharmacol. 69(3), 776-787.
57. Prasch, A. L., Teraoka, H., Carney, S. A., Dong, W., Hiraga, T., Stegeman, J. J., Heideman, W., and Peterson, R. E. (2003). Aryl hydrocarbon receptor 2 mediates 2,3,7,8-tetrachlorodibenzo-p-dioxin developmental toxicity in zebrafish. Toxicol. Sci. 76(1), 138-150.
58. Roman, A. C., Carvajal-Gonzalez, J. M., Rico-Leo, E. M., and Fernandez-Salguero, P. M. (2009). Dioxin receptor deficiency impairs angiogenesis by a mechanism involving VEGF-A depletion in the endothelium and transforming growth factor-beta overexpression in the stroma. J Biol. Chem 284(37), 25135-25148.
59. Ryan, H. E., Lo, J., and Johnson, R. S. (1998). HIF-1 alpha is required for solid tumor formation and embryonic vascularization. EMBO J 17(11), 3005-3015.
60. SCHMITTLE, S. C., EDWARDS, H. M., and MORRIS, D. (1958). A disorder of chickens probably due to a toxic feed; preliminary report. J Am. Vet. Med. Assoc. 132(5), 216-219.
61. Takeuchi, A., Takeuchi, M., Oikawa, K., Sonoda, K. H., Usui, Y., Okunuki, Y., Takeda, A., Oshima, Y., Yoshida, K., Usui, M., Goto, H., and Kuroda, M. (2009). Effects of dioxin on vascular endothelial growth factor (VEGF) production in the retina associated with choroidal neovascularization. Invest Ophthalmol. Vis. Sci. 50(7), 3410-3416.
62. Teraoka, H., Dong, W., Tsujimoto, Y., Iwasa, H., Endoh, D., Ueno, N., Stegeman, J. J., Peterson, R. E., and Hiraga, T. (2003). Induction of cytochrome P450 1A is required for circulation failure and edema by 2,3,7,8-tetrachlorodibenzo-p-dioxin in zebrafish. Biochemical and Biophysical Research Communications 304(2), 223-228.
63. Teraoka, H., Kubota, A., Kawai, A., and Hiraga, T. (2008). Prostanoid Signaling Mediates Circulation Failure Caused by TCDD in Developing Zebrafish. Interdiscip Stud Environ Chem 1, 60-80.
64. Thackaberry, E. A., Jiang, Z., Johnson, C. D., Ramos, K. S., and Walker, M. K. (2005a). Toxicogenomic profile of 2,3,7,8-tetrachlorodibenzo-p-dioxin in the murine fetal heart: modulation of cell cycle and extracellular matrix genes. Toxicol. Sci 88(1), 231-241.
65. Thackaberry, E. A., Nunez, B. A., Ivnitski-Steele, I. D., Friggins, M., and Walker, M. K. (2005b). Effect of 2,3,7,8-tetrachlorodibenzo-p-dioxin on murine heart development: alteration in fetal and postnatal cardiac growth, and postnatal cardiac chronotropy. Toxicol. Sci 88(1), 242-249.
66. Toraason, M., Wey, H., Woolery, M., Plews, P., and Hoffmann, P. (1995). Arachidonic acid supplementation enhances hydrogen peroxide induced oxidative injury of neonatal rat cardiac myocytes. Cardiovasc. Res. 29(5), 624-628. 67. Trinh, L. A., and Stainier, D. Y. (2004). Fibronectin regulates epithelial organization during myocardial migration in zebrafish. Dev. Cell 6(3), 371-382.
68. Tsai, M. J., Wang, T. N., Lin, Y. S., Kuo, P. L., Hsu, Y. L., and Huang, M. S. (2015). Aryl hydrocarbon receptor agonists upregulate VEGF secretion from bronchial epithelial cells. J Mol. Med. (Berl) 93(11), 1257-1269.
69. Viragh, S., Gittenberger-de Groot, A. C., Poelmann, R. E., and Kalman, F. (1993). Early development of quail heart epicardium and associated vascular and glandular structures. Anat. Embryol. (Berl) 188(4), 381-393.
70. Vorrink, S. U., Severson, P. L., Kulak, M. V., Futscher, B. W., and Domann, F. E. (2014). Hypoxia perturbs aryl hydrocarbon receptor signaling and CYP1A1 expression induced by PCB 126 in human skin and liver-derived cell lines. Toxicol. Appl. Pharmacol. 274(3), 408-416.
71. Vrancken Peeters, M. P., Gittenberger-de Groot, A. C., Mentink, M. M., and Poelmann, R. E. (1999). Smooth muscle cells and fibroblasts of the coronary arteries derive from epithelial-mesenchymal transformation of the epicardium. Anat. Embryol. (Berl) 199(4), 367-378.
72. Walker, M. K., and Catron, T. F. (2000). Characterization of cardiotoxicity induced by 2,3,7,8-tetrachlorodibenzo-p-dioxin and related chemicals during early chick embryo development. Toxicol. Appl. Pharmacol. 167(3), 210-221.
73. Walker, M. K., Pollenz, R. S., and Smith, S. M. (1997). Expression of the aryl hydrocarbon receptor (AhR) and AhR nuclear translocator during chick cardiogenesis is consistent with 2,3,7,8-tetrachlorodibenzo-p-dioxin-induced heart defects. Toxicol. Appl. Pharmacol. 143(2), 407-419.
74. Wikenheiser, J., Karunamuni, G., Sloter, E., Walker, M. K., Roy, D., Wilson, D. L., and Watanabe, M. (2013). Altering HIF-1alpha Through 2,3,7,8-Tetrachlorodibenzo-p-Dioxin (TCDD) Exposure Affects Coronary Vessel Development. Cardiovasc. Toxicol. 13(2), 161–167
75. Wikenheiser, J., Wolfram, J. A., Gargesha, M., Yang, K., Karunamuni, G., Wilson, D. L., Semenza, G. L., Agani, F., Fisher, S. A., Ward, N., and Watanabe, M. (2009). Altered hypoxia-inducible factor-1 alpha expression levels correlate with coronary vessel anomalies. Dev. Dyn. 238(10), 2688-2700.
76. Yu, R. M., Ng, P. K., Tan, T., Chu, D. L., Wu, R. S., and Kong, R. Y. (2008). Enhancement of hypoxia-induced gene expression in fish liver by the aryl hydrocarbon receptor (AhR) ligand, benzo[a]pyrene (BaP). Aquat. Toxicol. 90(3), 235-242. 78. Fujii-Kuriyama, Y., and Kawajiri, K. (2010). Molecular mechanisms of the physiological functions of the aryl hydrocarbon (dioxin) receptor, a multifunctional regulator that senses and responds to environmental stimuli. Proc. Jpn. Acad. Ser. B Phys. Biol. Sci. 86(1), 40-53.
77. Hoffman, E. C., Reyes, H., Chu, F. F., Sander, F., Conley, L. H., Brooks, B. A., and Hankinson, O. (1991). Cloning of a factor required for activity of the Ah (dioxin) receptor. Science 252(5008), 954-958.
78. Poland, A., Glover, E., and Kende, A. S. (1976). Stereospecific, high affinity binding of 2,3,7,8-tetrachlorodibenzo-p-dioxin by hepatic cytosol. Evidence that the binding species is receptor for induction of aryl hydrocarbon hydroxylase. J. Biol. Chem. 251(16), 4936-4946.
79. Schmidt, J. V., and Bradfield, C. A. (1996). Ah receptor signaling pathways. Annu. Rev. Cell Dev. Biol. 12, 55-89.
80. Seifert, A., Katschinski, D. M., Tonack, S., Fischer, B., and Navarrete, S. A. (2008). Significance of prolyl hydroxylase 2 in the interference of aryl hydrocarbon receptor and hypoxia-inducible factor-1 alpha signaling. Chem Res. Toxicol. 21(2), 341-348.
81. Ahluwalia, A., and Tarnawski, A. S. (2012). Critical role of hypoxia sensor--HIF-1alpha in VEGF gene activation. Implications for angiogenesis and tissue injury healing. Curr. Med. Chem 19(1), 90-97.
82. Fong, G. H. (2009). Regulation of angiogenesis by oxygen sensing mechanisms. J Mol. Med. (Berl) 87(6), 549-560.
83. Chung, A. S., and Ferrara, N. (2011). Developmental and pathological angiogenesis. Annu. Rev. Cell Dev. Biol. 27, 563-584.
84. Thakur, V., Fouron, J. C., Mertens, L., and Jaeggi, E. T. (2013). Diagnosis and management of fetal heart failure. Can. J Cardiol. 29(7), 759-767.
85. Henshel, D. S., Hehn, B. M., Vo, M. T., and Steeves, J. D. (1993). A short-term test for dioxin teratogenicity using chicken embryos. In Environmental Toxicology and Risk Assessment: Volume 2 (J.W.Gorsuch, F.J.Dwyer, C.G.Ingersoll, and T.W.La Point, Eds.), pp. 159-174. American Society of Testing and materials, Philedalphia.
86. Cheung, M. O., Gilbert, E. F., and Peterson, R. E. (1981). Cardiovascular teratogenicity of 2, 3, 7, 8-tetrachlorodibenzo-p-dioxin in the chick embryo. Toxicol. Appl. Pharmacol. 61(2), 197-204.
87. Canga, L., Paroli, L., Blanck, T. J., Silver, R. B., and Rifkind, A. B. (1993). 2,3,7,8-tetrachlorodibenzo-p-dioxin increases cardiac myocyte intracellular calcium and progressively impairs ventricular contractile responses to isoproterenol and to calcium in chick embryo hearts. Mol. Pharmacol. 44(6), 1142-1151.
88. Belair, C. D., Peterson, R. E., and Heideman, W. (2001). Disruption of erythropoiesis by dioxin in the zebrafish. Dev. Dyn. 222(4), 581-594.
89. Henry, T. R., Spitsbergen, J. M., Hornung, M. W., Abnet, C. C., and Peterson, R. E. (1997). Early life stage toxicity of 2,3,7,8-tetrachlorodibenzo-p-dioxin in zebrafish (Danio rerio). Toxicol. Appl. Pharmacol. 142(1), 56-68.
90. Farmahin, R., Wu, D., Crump, D., Hervé, J.C., Jones, S.P., Hahn, M.E., Karchner, S.I., Giesy, J.P., Bursian, S.J., Zwiernik, M.J., Kennedy, S.W. (2012) Sequence and in vitro function of chicken, ring-necked pheasant, and Japanese quail AHR1 predict in vivo sensitivity to dioxins. Environ Sci Technol. 46(5), 2967-75.
91. Farmahin, R., Manning, G. E., Crump, D., Wu, D., Mundy, L. J., Jones, S. P., Hahn, M. E., Karchner, S. I., Giesy, J. P., Bursian, S. J., Zwiernik, M. J., Fredricks, T. B., and Kennedy, S. W. (2013). Amino acid sequence of the ligand-binding domain of the aryl hydrocarbon receptor 1 predicts sensitivity of wild birds to effects of dioxin-like compounds. Toxicol. Sci. 131(1), 139-152.
92. Head, J. A., Hahn, M. E., and Kennedy, S. W. (2008). Key amino acids in the aryl hydrocarbon receptor predict dioxin sensitivity in avian species. Environ. Sci. Technol. 42(19), 7535-7541.
93. Karchner, S. I., Franks, D. G., Kennedy, S. W., and Hahn, M. E. (2006). The molecular basis for differential dioxin sensitivity in birds: Role of the aryl hydrocarbon receptor. Proc. Natl. Acad. Sci. U. S. A 103(16), 6252-6257.
94. Mimura, J., and Fujii-Kuriyama, Y. (2003). Functional role of AhR in the expression of toxic effects by TCDD. Biochimica et Biophysica Acta - General Subjects 1619, 263-268.
95. Wirgin, I., Roy, N. K., Loftus, M., Chambers, R. C., Franks, D. G., and Hahn, M. E. (2011). Mechanistic basis of resistance to PCBs in Atlantic tomcod from the Hudson River. Science 331, 1322-1325.
96. Brunström, B. (1988). Sensitivity of embryos from duck, goose, herring gull, and various chicken breeds to 3,3',4,4'-tetrachlorobiphenyl. Poultry science 67, 52-57.
97. Brunström, B., and Andersson, L. (1988). Toxicity and 7-ethoxyresorufin O-deethylase-inducing potency of coplanar polychlorinated biphenyls (PCBs) in chick embryos. Archives of Toxicology 62, 263-266.
98. Di, M. F., Castaldo, C., Nurzynska, D., Romano, V., Miraglia, R., and Montagnani, S. (2010). Epicardial cells are missing from the surface of hearts with ischemic cardiomyopathy: a useful clue about the self-renewal potential of the adult human heart? Int. J Cardiol. 145(2), e44-e46.
99. Wang Q, Chen J, Ko C-I, Fan Y, Carreira V, Chen Y et al. (2013) Disruption of aryl hydrocarbon receptor
homeostatic levels during embryonic stem cell differentiation alters expression of homeobox transcription factors that control cardiomyogenesis. Environ Health Persp. 121:1334–43. doi: 10.1289/ehp.1307297
100. Kawakami, T.; Ishimura, R.; Nohara, K.; Takeda, K.; Tohyama, C. and Ohsako, S. (2005) Differential susceptibilities of Holtzman and Sprague–Dawley rats to fetal death and placental dysfunction induced by
2,3,7,8-teterachlorodibenzo-p-dioxin (TCDD) despite the identical primary structure of the aryl hydrocarbon receptor. Toxicology and Applied Pharmacology 212: 224 – 236.
101. E.A. Hassoun; A.C. Walter; N.Z. Alsharif and S.J. Stohs (1997) Modulation of TCDD-induced fetotoxicity and oxidative stress in embryonic and placental tissues of C57BL:6J mice by vitamin E succinate and ellagic acid. Toxicology 124: 27-37.
102. G. L. Sparschu; F. L. Dunn and V. K. Rowe (1971) Study of the Teratogenicity of 2,3,7,8-Tetrachlorodibenzo-p-dioxin in the Rat Fd Cosmet. ToxicoL 9: 405-412.
103. Debdas Mukerjee (1998) Health Impact of Polychlorinated Dibenzo-p-dioxins: A Critical Review, Journal of the Air & Waste Management Association, 48:2, 157-165, DOI: 10.1080/10473289.1998.10463655